Pathway figure: Implication from RAS/RAF/ERK signaling pathway increased activation in epirubicin treated triple negative breast cancer
Paper: The implication from RAS/RAF/ERK signaling pathway increased activation in epirubicin treated triple negative breast cancer. Jianbo Huang, et al. Oncotarget. 2017 Dec 8;8(64):108249-108260. PMC5746140, F3
Automatic matches of the figure's words to Homo sapiens gene names (unchecked): POR, MTOR, CS, ACE

Caption: Drug and other molecules metabolism pathways were enriched in epirubicin resistant tumor cells. ABC transporters related genes expression was also enhanced in epirubicin resistant cells.
